Pathway figure: Small Cell Neuroendocrine Tumors: Cell State Trumps the Oncogenic Driver.
Paper: Small Cell Neuroendocrine Tumors: Cell State Trumps the Oncogenic Driver. Matthew G. Oser, et al. Clin Cancer Res. 2018 Apr 15;24(8):1775-1776. PMC6086351, Figure 1:
Automatic matches of the figure's words to Homo sapiens gene names (unchecked): EGFR, AR, ERBB2, RB1, TP53

Caption: The pathogenesis of EGFR-mutant lung cancer (yellow), prostate cancer (blue), and bladder cancer (gray) all initially require and are dependent on a specific oncoprotein (EGFR for lung cancer, AR for prostate cancer, and sometimes ERBB2 for bladder cancer) for maintenance of tumorigenesis. Acquisition of the small cell neuroendocrine state requires RB1 and TP53 loss at which time EGFR and AR expression is downregulated. Although it is not known whether oncogenic drivers in bladder cancer are downregulated upon transdifferentiation to small cell carcinoma, we hypothesize that this occurs as a consequence of the small cell neuroendocrine state, but this hypothesis needs to be formally tested.
